Mestranol
Mus musculus, Comparative Toxicogenomics Database, MeSH D008656

Mestranol results in decreased expression of mRNA:
- Ar, Cyp17a1, Dmc1, Fshr, H2ax, Hsd3b1, Pou5f2, Sycp3 (PMID 36098747)

Mestranol results in decreased expression of protein:
- Fshb, H2ax, Hsd3b1, Lhb, Sycp3 (PMID 36098747)

Mestranol results in increased expression of mRNA:
- Cyp19a1, Esr2, Foxl2, Rspo1 (PMID 36098747)

Mestranol results in increased expression of protein:
- Gper1 (PMID 36098747)

Interactions in context:
- Fulvestrant inhibits the reaction [Mestranol results in decreased expression of H2AX protein] (PMID 36098747)
- Fulvestrant inhibits the reaction [Mestranol results in decreased expression of HSD3B1 protein] (PMID 36098747)
- Mestranol binds to and results in increased activity of NR1I2 protein (PMID 33049310)

Effects on cell and tissue processes:
- Mestranol results in decreased Leydig cell differentiation, in Testis (PMID 36098747)
- Mestranol results in decreased seminiferous tubule development, in Testis (PMID 36098747)
- Mestranol results in decreased spermatogenesis, in Epididymis (PMID 36098747)
- Mestranol affects testosterone biosynthetic process, in Serum (PMID 36098747)
- [Mestranol affects testosterone biosynthetic process] which results in decreased abundance of Testosterone, in Serum (PMID 36098747)
